SAP30 (Sin3A-associated protein, 30kDa)
Signalling relations curated in SPIKE. Organism: Homo sapiens.

- Member of: SIN3A complex (complex)
- Upstream: MYC activates (+) SAP30 by transcription regulation. MYC putative target genes [Zeller 2006, PMID 17093053]
- Interacts with: ING1 (IP) [PMID 16713569]; HDAC2 (IP) [PMID 16713569]; NCOR1 (IP) [PMID 16713569]; HTT (IP) [PMID 16713569]; HCFC1 (IP) [PMID 16713569]; RBBP4 (IP) [PMID 16713569]; CIRSR [PMID 9874765]; HDAC1 (IP) [PMID 16713569]